A human disease entry

[Genes]
* SAR1B (secretion associated Ras related GTPase 1B)

[Pathways]
* Protein processing in endoplasmic reticulum (hsa04141)

Name of this disease: Chylomicron retention disease
KEGG disease H00927
Also called: Anderson disease
Category: Inherited metabolic disorder

Chylomicron retention disease (CRD) is a rare autosomal recessive disorder characterized by malabsorption, failure to thrive (FTT), developmental difficulties, mental retardation, abnormal vibration sense, and hyporeflexia. CRD is caused by a mutation in the SAR1B gene, which codes for an essential component of the vesicular coat protein complex II (COPII) necessary for endoplasmic reticulum to Golgi transport.

[Classification]
* Human diseases in ICD-11 classification > 05 Endocrine, nutritional or metabolic diseases > Metabolic disorders > Disorders of lipoprotein metabolism or certain specified lipidaemias > 5C81  Hypolipoproteinaemia

[Cross-references]
* ICD-11: 5C81.1
* MeSH: C535460
* OMIM: 246700

[References]
* Okada T et al. Anderson's disease/chylomicron retention disease in a Japanese patient with uniparental disomy 7 and a normal SAR1B gene protein coding sequence. Orphanet J Rare Dis 6:78 (2011) doi:10.1186/1750-1172-6-78
